A compound

Properties:
- Formula: C8H12O5
- Exact mass: 188.0685
- Mol weight: 188.18

Reactions:
- (-)-threo-Iso(homo)3-citrate + NAD+ <=> this compound + CO2 + NADH + H+ (R08215, EC 1.1.1.-)
- this compound <=> 7-Oxoheptanoic acid + CO2 (R08328)

Pathways:
- Methane metabolism (map00680)
- Metabolic pathways (map01100)
- Microbial metabolism in diverse environments (map01120)
- 2-Oxocarboxylic acid metabolism (map01210)
- Biosynthesis of cofactors (map01240)

Modules:
- 2-Oxocarboxylic acid chain extension, 2-oxoglutarate => 2-oxoadipate => 2-oxopimelate => this compound (M00608)

Classification:
- Compounds with biological roles > Organic acids > Carboxylic acids > 2-Oxocarboxylic acids

This compound is 2-Oxosuberate.
KEGG compound C16589
Also called: 2-Oxooctanedionic acid; alpha-Ketosuberate

Cross-references:
- PubChem: 51090916
- KNApSAcK: C00000773
- NIKKAJI: J986.934D
